Organism: Homo sapiens
Source: CORUM
Cell line: human brain, HEK293T cells
Purification: coimmunoprecipitation; gst pull down; western blot; flag tag
Reference: PMID 12590135

Subunits (2):
- HDAC9 (histone deacetylase 9): Histone deacetylase 9
- SIN3A (SIN3 transcription regulator family member A): Paired amphipathic helix protein Sin3a

Complex: HDAC9-SIN3A complex
The HDAC9 gene encodes multiple protein isoforms, some of which display distinct cellular localization patterns. For example, full-length HDAC9 is localized in the nucleus, but the isoform lacking the region encoded by exon 7 is in the cytoplasm. HDAC9 interacts and co-localizes with a number of transcriptional repressors and co-repressors like SIN3A and SIN3B (PMID: 12590135).
Functions: histone deacetylase activity; regulation of gene expression; histone deacetylase binding
